RGS9BP: pathway-derived functional interactions
Reactome functional interaction network. Organism: Homo sapiens.

RGS9BP acts on [activation] GNAT1, GNAT2, PDE6A, PDE6B, PDE6C, PDE6G, PDE6H.
RGS9BP is acted on by [catalysis] PRKCA, PRKCQ.
RGS9BP is functionally linked, without direction, to [same complex] GNB5, RGS9.